Automatic matches of the figure's words to Homo sapiens gene names (unchecked): EGFR, ATF4, ATF3
Automatic matches of the figure's words to Mus musculus gene names (unchecked): Egfr, Atf4, Atf3

Caption: Bile acids activate the EGF receptor leading to activation of Src. This in turn activates the PERK pathway as part of the Unfolded Protein Response (UPR). BiP dissociates from PERK which dimerises and become phosphorylated which in turn phosphorylates eIF2α. This suppresses protein translation to reduce the burden on the ER, but also facilitates the translation of genes associated with ER stress recovery such as BiP, ATF3 and CHOP. DCA CDCA and LCA also induce Golgi fragmentation via activation of Src. Activation of the UPR may occur initially and subsequently cause Golgi fragmentation but once affected Golgi fragmentation would result in impaired protein glycosylation resulting in misfolded proteins that have to be sent back to the ER for re-processing. This could result in a sustained perturbance of the protein secretory pathway. Induction of ER stress could lead to Golgi fragmentation by either suppressing translation of a protein crucial for maintenance of Golgi structure via peIF2, or as a consequence of ER stress-induced apoptosis, if ER homeostasis is not restored. Bile acid disruption of normal cell homeostasis through their effects on the protein secretory pathway may lead to the selection of apoptotic resistant cell populations that have adapted to survive with a sustained UPR and fragmented Golgi. This suggests a novel mechanism for bile acid contribution to tumourigenesis, which could be exploited as novel therapeutic strategy.
Paper: Unconjugated secondary bile acids activate the unfolded protein response and induce golgi fragmentation via a src-kinase-dependant mechanism. Ruchika Sharma, et al. Oncotarget. 2017 Jan 3;8(1):967-978. PMC5352210, F5
Pathway figure: Unconjugated secondary bile acids activate the unfolded protein response and induce golgi fragmentation via a src-kinase-dependant mechanism
